Pathway: S-adenosylmethioninamine biosynthesis
Organism: Saccharolobus islandicus (strain M.16.27) (Sulfolobus islandicus)

Class: Amine and polyamine biosynthesis

Sub-pathway: S-adenosylmethioninamine from S-adenosyl-L-methionine
Step 1 of 1: S-adenosylmethionine decarboxylase proenzyme, gene speH (M1627_1661), UniProt C3N6B5, EC 4.1.1.50
  S-adenosyl-L-methionine + H(+) = S-adenosyl 3-(methylsulfanyl)propylamine + CO2 [RHEA:15981]
  Cofactors: pyruvate
  Evidence for the pathway: by sequence model
